Ellagic Acid
Mesocricetus auratus, Comparative Toxicogenomics Database, MeSH D004610

Interactions in context:
- [Ellagic Acid co-treated with 9,10-Dimethyl-1,2-benzanthracene] results in decreased expression of AP3S1 mRNA (PMID 22485181)
- Ellagic Acid inhibits the reaction [9,10-Dimethyl-1,2-benzanthracene results in increased expression of CCND1 mRNA] (PMID 22485181)
- Ellagic Acid inhibits the reaction [9,10-Dimethyl-1,2-benzanthracene results in increased expression of CCND1 protein] (PMID 22485181)
- [Ellagic Acid co-treated with 9,10-Dimethyl-1,2-benzanthracene] results in increased expression of CFAP36 mRNA (PMID 22485181)
- [Ellagic Acid co-treated with 9,10-Dimethyl-1,2-benzanthracene] results in decreased expression of DNAJB6 mRNA (PMID 22485181)
- [Ellagic Acid co-treated with 9,10-Dimethyl-1,2-benzanthracene] results in decreased expression of HNRNPK mRNA (PMID 22485181)
- Ellagic Acid inhibits the reaction [9,10-Dimethyl-1,2-benzanthracene results in increased expression of MMP2 mRNA] (PMID 22485181)
- Ellagic Acid inhibits the reaction [9,10-Dimethyl-1,2-benzanthracene results in increased expression of MMP2 protein] (PMID 22485181)
- Ellagic Acid inhibits the reaction [9,10-Dimethyl-1,2-benzanthracene results in increased expression of MMP9 mRNA] (PMID 22485181)
- Ellagic Acid inhibits the reaction [9,10-Dimethyl-1,2-benzanthracene results in increased expression of MMP9 protein] (PMID 22485181)
- Ellagic Acid inhibits the reaction [9,10-Dimethyl-1,2-benzanthracene results in increased expression of NFKB1 mRNA] (PMID 22485181)
- Ellagic Acid inhibits the reaction [9,10-Dimethyl-1,2-benzanthracene results in increased expression of NFKB1 protein] (PMID 22485181)
- Ellagic Acid inhibits the reaction [9,10-Dimethyl-1,2-benzanthracene results in increased expression of RELA mRNA] (PMID 22485181)
- Ellagic Acid inhibits the reaction [9,10-Dimethyl-1,2-benzanthracene results in increased expression of RELA protein] (PMID 22485181)
- Ellagic Acid inhibits the reaction [9,10-Dimethyl-1,2-benzanthracene results in increased expression of SMAD7 mRNA] (PMID 22485181)
- Ellagic Acid inhibits the reaction [9,10-Dimethyl-1,2-benzanthracene results in increased expression of SMAD7 protein] (PMID 22485181)
- [Ellagic Acid co-treated with 9,10-Dimethyl-1,2-benzanthracene] results in decreased expression of TGFB1 mRNA (PMID 22485181)
- Ellagic Acid inhibits the reaction [9,10-Dimethyl-1,2-benzanthracene results in increased expression of TGFBR1 protein] (PMID 22485181)
- Ellagic Acid inhibits the reaction [9,10-Dimethyl-1,2-benzanthracene results in increased expression of TGFBR2 mRNA] (PMID 22485181)
- Ellagic Acid inhibits the reaction [9,10-Dimethyl-1,2-benzanthracene results in increased expression of TGFBR2 protein] (PMID 22485181)
- Ellagic Acid inhibits the reaction [9,10-Dimethyl-1,2-benzanthracene results in increased expression of TIMP2 protein] (PMID 22485181)
